Compound: 3-Oxohexanoyl-[acp]
KEGG compound C05746
Also called: 3-Oxohexanoyl-[acyl-carrier protein]

## Properties
* Formula: C6H9O2SR

## Reactions
* Butyryl-[acp] + Malonyl-[acyl-carrier protein] <=> 3-Oxohexanoyl-[acp] + CO2 + Acyl-carrier protein (R04952, EC 2.3.1.179, 2.3.1.41)
* (3R)-3-Hydroxyhexanoyl-[acyl-carrier protein] + NADP+ <=> 3-Oxohexanoyl-[acp] + NADPH + H+ (R04953, EC 1.1.1.100, 2.3.1.85)

## Pathways
* Fatty acid biosynthesis (map00061)
* Metabolic pathways (map01100)
* Fatty acid metabolism (map01212)

## Modules
* Fatty acid biosynthesis, elongation (M00083)

## Classification
* Lipids > FA  Fatty acyls > FA07 Fatty esters > FA0706 Fatty acyl ACPs

## Comment
* Generic compound in reaction hierarchy

## Cross-references
* PubChem: 8041
* ChEBI: 1642
* LIPIDMAPS: LMFA07060005
